Crosstalk between the IGF-1R/AKT/mTORC1 pathway and the tumor suppressors p53 and p27 determines cisplatin sensitivity and limits the effectiveness of an IGF-1R pathway inhibitor
Crosstalk between the IGF-1R/AKT/mTORC1 pathway and the tumor suppressors p53 and p27 determines cisplatin sensitivity and limits the effectiveness of an IGF-1R pathway inhibitor. Batzaya Davaadelger, et al. Oncotarget. 2016 May 10;7(19):27511-27526. PMC5053668, F10

CP activates p53 and the IGF-1R/AKT pathway. p53 and IGF-1R/AKT have positive crosstalk in CP-treated OS cells. IGF-1R/AKT activation contributes to the accumulation of p53 and p53 contributes to the IGF-1R/AKT activation. IGF-1R/AKT pathway activation maintains p53 protein levels and p53-dependent senescence, but inhibits p53s apoptotic function (red line). P53 contributes to IGF-1R/AKT activation and IGF-1R/AKT dependent survival. P53 may also increase survival by inducing cell cycle arrests that allow DNA repair. IGF-1R/IR inhibition had no effect on long-term survival in p53-expressing cells due to opposing effects of reducing p53-dependent senescence while increasing p53-dependent apoptosis. In contrast, IGF-1R/IR inhibition in CP-treated cells that lack p53 increased long term survival by stabilizing p27.

Text mining of the figure suggests these Homo sapiens genes: AKT2, AKT3, IGF1R, AKT1, TP53
